(R)-pantothenate biosynthesis in Acinetobacter baumannii (strain ACICU)

Class: Cofactor biosynthesis

Sub-pathway: (R)-pantoate from 3-methyl-2-oxobutanoate
Step 1 of 2: 3-methyl-2-oxobutanoate hydroxymethyltransferase, gene panB (ACICU_00589), UniProt B2HTG4, EC 2.1.2.11
  (6R)-5,10-methylene-5,6,7,8-tetrahydrofolate + 3-methyl-2-oxobutanoate + H2O = 2-dehydropantoate + (6S)-5,6,7,8-tetrahydrofolate [RHEA:11824]
  Cofactors: Mg(2+)
  Location: Cytoplasm
  Evidence for the pathway: by sequence model

Sub-pathway: beta-alanine from L-aspartate
Step 1 of 1: Aspartate 1-decarboxylase, gene panD (ACICU_00784), UniProt B2HUM1, EC 4.1.1.11
  L-aspartate + H(+) = beta-alanine + CO2 [RHEA:19497]
  Cofactors: pyruvate
  Location: Cytoplasm
  Function: Catalyzes the pyruvoyl-dependent decarboxylation of aspartate to produce beta-alanine.
  Evidence for the pathway: by sequence model

Sub-pathway: (R)-pantothenate from (R)-pantoate and beta-alanine
Step 1 of 1: Pantothenate synthetase, gene panC (ACICU_00590), UniProt B2HTG5, EC 6.3.2.1
  (R)-pantoate + beta-alanine + ATP = (R)-pantothenate + AMP + diphosphate + H(+) [RHEA:10912]
  Location: Cytoplasm
  Evidence for the pathway: by sequence model
